Genetic modifications designed to address xenograft injury mechanisms
Progress Toward Cardiac Xenotransplantation. Richard N. Pierson, et al. Circulation. ;142(14):1389-1398. PMC7990044, F3

Examples of genetic modifications designed to prevent known xenograft injury (top) include Gal α1–3Gal (Gal) and 2 other carbohydrate (CHO) gene knockouts (TKO), and expression of human complement pathway regulatory proteins (hCPRPs), coagulation pathway regulatory proteins (eg, thrombomodulin [hTBM] and endothelial protein C receptor [hEPCR]), and self-recognition receptors (hCD47; human leukocyte antigen-E [HLA-E]; bottom). Absence of carbohydrate antigens (CHO TKO) and expression of human complement and coagulation pathway regulatory molecules reduce endothelial activation and injury and promote endothelial cytoprotective mechanisms. Expression of self-recognition receptors inhibits (red negative symbols, bottom) pathogenic mechanisms mediated by monocytes and natural killer (NK) cells that contribute to cross-species injury (green positive symbols, top). In addition to the pathways illustrated, hCD39, human tissue factor pathway inhibitor, hemoxygenase-1, and A20 are among the human genes included in some of the various multigene pig constructs that are currently under preclinical evaluation. aPC indicates activated protein C; PAR-1, proteinase-activated receptor 1; and SIRPα, signal regulatory protein-α.

Text mining of the figure suggests these Homo sapiens genes: GAL, APC, CD47, SIRPA, HLA-E
